Protein: PRDX2 (peroxiredoxin 2)
Species: Homo sapiens
Database: PhosphoSitePlus regulatory sites
Protein type: EC 1.11.1.15; Oxidoreductase
UniProt: P32119

Modified sites with a known effect (2):
- S76 phosphorylation: GCEVLGVsVDSQFTH | domain AhpC-TSA | function: molecular association, regulation | protein binding: PRDX2 (disrupted) | PMID 32601209
- Y193 phosphorylation: NVDDSKEyFSKHN__ | domain 1-cysPrx_C | function: intracellular localization; protein conformation; enzymatic activity, induced | PMID 33535382
